C1c-C2b:C6a-*:C1a+C2b-C1a+C2b; C5a-C2c:*-*:C2b+C6a+O5a-C2b+C6a+O1a
KEGG reaction class RC02672 (atom-type changes at the reaction centre, the different atoms and the matched atoms)

Substrate-product pairs:
* 2-Oxo-5-methyl-cis-muconate / 2-Hydroxy-cis-hex-2,4-dienoate

Reactions:
* 2-Oxo-5-methyl-cis-muconate <=> 2-Hydroxy-cis-hex-2,4-dienoate + CO2 (R05374)

Pathways:
* Xylene degradation (rn00622)
* Metabolic pathways (rn01100)
* Microbial metabolism in diverse environments (rn01120)
* Degradation of aromatic compounds (rn01220)

Orthologs:
* 2-oxo-3-hexenedioate decarboxylase [EC:4.1.1.77] (K01617)
